Reaction: H2O + Glucomannan <-> hydrolyzed Glucomannan (SABIO-RK)
MetaNetX Reaction: MNXR132062

Bacillus subtilis: mannan endo-1,4-beta-mannosidase (EC 3.2.1.78), Q5PSP8. Source: From structure to function: insights into the catalytic substrate specificity and thermostability displayed by Bacillus subtilis mannanase BCman (PMID 18455734).
  - H2O + Glucomannan => hydrolyzed Glucomannan; recombinant; pH 7, 37 °C; kcat/Km(Glucomannan) 5.333 g/(l s, Km(Glucomannan) 14.2 mg/ml, kcat 75.12 s^-1